MNXR119563: reaction in the MetaNetX namespace

Reaction: 2-amino-3-hydroxycyclopent-2-enone (MNXM1368212) + H(+) (MNXM1) + CoA (MNXM727276) = 5-aminolevulinyl-CoA (MNXM147388)
Mass and charge balanced.

The same reaction in each source database:
- MetaCyc RXN-15716: 5-aminolevulinyl-CoA => 2-amino-3-hydroxycyclopent-2-enone + coenzyme A + H+
- ModelSEED rxn41652: 5-aminolevulinyl-CoA = CoA + H+ + 2-amino-3-hydroxycyclopent-2-enone
